Polypeptide chain elongation in Staphylococcus aureus (strain Newman)

Class: Protein biosynthesis

Member: Elongation factor P, gene efp (NWMN_1433), UniProt A6QH73
  Location: Cytoplasm
  Function: Involved in peptide bond synthesis. Stimulates efficient translation and peptide-bond synthesis on native or reconstituted 70S ribosomes in vitro. Probably functions indirectly by altering the affinity of the ribosome for aminoacyl-tRNA, thus increasing their reactivity as acceptors for peptidyl transferase.
  Evidence for the pathway: by sequence model
